An enzyme

[Reaction]
* D-glucose 6-phosphate + H2O = D-glucose + phosphate

[Reactions in KEGG]
* D-Glucose 6-phosphate + H2O <=> D-Glucose + Orthophosphate (R00303)

[Substrates]
* D-glucose 6-phosphate; H2O

[Products]
* D-glucose; phosphate

This enzyme is sugar-terminal-phosphatase.
EC 3.1.3.58
Class: Hydrolases > Acting on ester bonds > Phosphoric-monoester hydrolases
Systematic name: sugar-omega-phosphate phosphohydrolase
Also called: xylitol-5-phosphatase

[Comment]
* Acts on sugars and polyols phosphorylated on the terminal carbon, with a preference for sugars with a D-erythro-configuration, e.g. good substrates are glucose 6-phosphate, mannose 6-phosphate, 6-phosphogluconate, erythrose 4-phosphate and xylitol 5-phosphate.

[History]
* EC 3.1.3.58 created 1989

[References]
* London J et al. Characterization of a membrane-regulated sugar phosphate phosphohydrolase from Lactobacillus casei. J Bacteriol 163:951-6 (1985) PMID:2993253
